slc39a3 (ZFIN:ZDB-GENE-060315-9)
GO-CAM causal activity model. Organism: Danio rerio.

Annotated activities:
- slc39a3 acts causally upstream of or within zinc ion transport [PMID 16500426]
- slc39a3 acts causally upstream of or within response to zinc ion [PMID 18477665]
- slc39a3 has zinc ion transmembrane transporter activity [PMID 16500426]